perfluoropentanoic acid
Homo sapiens, Comparative Toxicogenomics Database, MeSH C000619812

Perfluoropentanoic acid results in increased expression of mRNA:
- CYP7A1, GPAM, GSTA1, HMGCS1, NQO1, NR1I2, PCK2, PPARA, SOD1, SREBF1 (PMID 35337807)
- DDIT3 (PMID 39933616)

Perfluoropentanoic acid results in decreased expression of mRNA:
- PPARA (PMID 38953992)

Perfluoropentanoic acid results in increased activity of protein:
- PPARA (PMID 28857218)

Interactions in context:
- perfluoropentanoic acid inhibits the reaction [Estradiol results in increased expression of EGR3 mRNA] (PMID 33111528)
- perfluoropentanoic acid binds to [ESR1 protein binds to Estradiol] (PMID 33111528)
- perfluoropentanoic acid inhibits the reaction [Estradiol results in increased expression of TFF1 mRNA] (PMID 33111528)

Effects on cell and tissue processes:
- perfluoropentanoic acid inhibits the reaction [Estradiol results in increased intracellular estrogen receptor signaling pathway], in MCF-7 Cells (PMID 33111528)
- perfluoropentanoic acid results in decreased intracellular estrogen receptor signaling pathway, in MCF-7 Cells (PMID 33111528)
- perfluoropentanoic acid affects lipid metabolic process, in Fetal Blood (PMID 32634666)
- perfluoropentanoic acid results in increased positive regulation of lipid storage, in Liver, Hepatocytes (PMID 35337807)
